An enzyme

Reaction:
- 2-dehydro-3-deoxy-6-phospho-D-gluconate = pyruvate + D-glyceraldehyde 3-phosphate

Reactions in KEGG:
- 2-Dehydro-3-deoxy-6-phospho-D-gluconate <=> D-Glyceraldehyde 3-phosphate + Pyruvate (R05605)

Substrates:
- 2-dehydro-3-deoxy-6-phospho-D-gluconate

Products:
- pyruvate; D-glyceraldehyde 3-phosphate

Pathways:
- Pentose phosphate pathway (map00030)
- Metabolic pathways (map01100)
- Microbial metabolism in diverse environments (map01120)

The enzyme described above: 2-dehydro-3-deoxy-phosphogluconate aldolase
EC 4.1.2.14
Class: Lyases > Carbon-carbon lyases > Aldehyde-lyases
Systematic name: 2-dehydro-3-deoxy-6-phospho-D-gluconate D-glyceraldehyde-3-phosphate-lyase (pyruvate-forming)
Also called: phospho-2-keto-3-deoxygluconate aldolase; KDPG aldolase; phospho-2-keto-3-deoxygluconic aldolase; 2-keto-3-deoxy-6-phosphogluconic aldolase; 2-keto-3-deoxy-6-phosphogluconate aldolase; 6-phospho-2-keto-3-deoxygluconate aldolase; ODPG aldolase; 2-oxo-3-deoxy-6-phosphogluconate aldolase; 2-keto-3-deoxygluconate-6-P-aldolase; 2-keto-3-deoxygluconate-6-phosphate aldolase; 2-dehydro-3-deoxy-D-gluconate-6-phosphate D-glyceraldehyde-3-phosphate-lyase; 2-dehydro-3-deoxy-D-gluconate-6-phosphate D-glyceraldehyde-3-phosphate-lyase (pyruvate-forming)

Comment:
- The enzyme shows no activity with 2-dehydro-3-deoxy-6-phosphate-D-galactonate. cf. EC 4.1.2.55, 2-dehydro-3-deoxy-phosphogluconate/2-dehydro-3-deoxy-6-phosphogalactonate aldolase [2]. Also acts on 2-oxobutanoate [1].

Orthologs:
- 2-dehydro-3-deoxy-phosphogluconate/2-dehydro-3-deoxy-6-phosphogalactonate aldolase (kdgA, K28887)
- 2-dehydro-3-deoxyphosphogluconate aldolase / (4S)-4-hydroxy-2-oxoglutarate aldolase (eda, K01625): E. coli eda
- 2-dehydro-3-deoxy-phosphogluconate aldolase (dgaF, K17463)

History:
- EC 4.1.2.14 created 1965, modified 1976, modified 2014

References:
- MELOCHE HP and WOOD WA. CRYSTALLIZATION AND CHARACTERISTICS OF 2-KETO-3-DEOXY-6-PHOSPHOGLUCONIC ALDOLASE. J Biol Chem 239:3515-8 (1964) PMID:14245411
- Barran LR and Wood WA. The mechanism of 2-keto-3-deoxy-6-phosphogluconate aldolase. 3. Nature of the inactivation by fluorodinitrobenzene. J Biol Chem 246:4028-35 (1971) PMID:5561473
